# 1-(p-Hydroxyphenyl)ethylamine
KEGG compound C03473

Properties:
Formula: C8H11NO
Exact mass: 137.0841
Mol weight: 137.179

Cross-references:
PubChem: 6290
ChEBI: 581
NIKKAJI: J2.742.637I
